MNXR201694: reaction in the MetaNetX namespace

Reaction: NADH (MNXM10) + (1S,4S)-camphor (MNXM1108054) + H(+) (MNXM1) = (+)-isoborneol (MNXM1364858) + NAD(+) (MNXM8)
Mass and charge balanced.

The same reaction in each source database:
- Rhea 72211: (+)-isoborneol + NAD(+) = (1S,4S)-camphor + NADH + H(+)
